Functional Redundancy of FLOWERING LOCUS T 3b in Soybean Flowering Time Regulation
Functional Redundancy of FLOWERING LOCUS T 3b in Soybean Flowering Time Regulation. Qiang Su, et al. Int J Mol Sci. 2022 Mar;23(5):2497. PMC8910378, F7

Schematic model depicting the FTs redundancy regulating flowering under LD condition. The FTs integrate the photoperiodic signal by photoperiod-dependent pathway. GmFT5a, GmFT2a, GmFT5b, and GmFT3b function as floral activators complex to redundantly transmit flowering information, and GmFT5a plays a decisive role in this complex. Floral activators overcome the effects of inhibitors to upregulate the downstream flowering-related genes and induce flowering. The sizes of boxes represent the effects of FTs in photoperiodic flowering. Arrow and bar-ended represent the promotion and inhibition effect, respectively. Dashed lines represent unverified regulatory mechanism.

Candidate Homo sapiens genes, from OCR of the figure and alias matching: CCA1
